N-acetylneuraminate degradation in Parabacteroides distasonis (strain ATCC 8503 / DSM 20701 / CIP 104284 / JCM 5825 / NCTC 11152)

Class: Amino-sugar metabolism

Sub-pathway: D-fructose 6-phosphate from N-acetylneuraminate
Step 5 of 5: Glucosamine-6-phosphate deaminase, gene nagB (BDI_3568), UniProt A6LHV2, EC 3.5.99.6
  alpha-D-glucosamine 6-phosphate + H2O = beta-D-fructose 6-phosphate + NH4(+) [RHEA:12172]
  Regulation: Allosterically activated by N-acetylglucosamine 6-phosphate (GlcNAc6P).
  Evidence for the pathway: by sequence model
